WDR91 (WD repeat domain 91)
Signalling relations curated in SPIKE. Organism: Homo sapiens.

- Upstream: ATM regulates (effect not stated) WDR91 by phosphorylation [Matsuoka 2007, PMID 17525332]
- Interacts with: SDCBP (Y2H) [PMID 16169070]; ARIH2 (Y2H) [PMID 16169070]